A mathematical model (Homo sapiens)

Compartments: compartment (size 1) FMA:62970, GO:0005576

Species
- C1: initial 2470; Reactome REACT_8815.1
- C2: initial 310; UniProt P06681 C2; Reactome REACT_8260.1
- C2a: initial 0; Reactome REACT_8331.2
- C2b: initial 0; Reactome REACT_8600.2
- C3: initial 4650; Reactome REACT_8213.1; UniProt P01024 C3
- C3a: initial 0; Reactome REACT_8086.1; UniProt P01024 C3
- C3b: initial 0; Reactome REACT_8621.1
- C4: initial 770; Reactome REACT_26761.1; UniProt P0C0L4 C4A; UniProt P0C0L5 C4B
- C4BP: initial 260; UniProt P04003 C4BPA
- C4BP/C4b: symbol C4BP_C4b; initial 0; UniProt P04003 C4BPA; Reactome REACT_26471.1
- C4BP/GlcNac/LF/CRP: symbol C4BP_GlcNac_LF_CRP; initial 0; CHEBI:506227; UniProt P04003 C4BPA; UniProt Q15485 FCN2; UniProt P02741 CRP
- C4BP/PC/CRP: symbol C4BP_PC_CRP; initial 0; CHEBI:18132; UniProt P04003 C4BPA; UniProt P02741 CRP
- C4BP/PC/CRP/LF: symbol C4BP_PC_CRP_LF; initial 0; CHEBI:18132; UniProt P04003 C4BPA; UniProt Q15485 FCN2; UniProt P02741 CRP
- C4a: initial 0; UniProt P0C0L4 C4A; UniProt P0C0L5 C4B; Reactome REACT_25991.1
- C4b: initial 0; UniProt P0C0L5 C4B; UniProt P0C0L4 C4A; Reactome REACT_26471.1
- C4b/C2a: symbol C4b_C2a; initial 0; Reactome REACT_8331.2; Reactome REACT_26471.1
- C4b/C2a/C4BP: symbol C4b_C2a_C4BP; initial 0; Reactome REACT_26471.1; UniProt P04003 C4BPA; Reactome REACT_8331.2
- CRP: initial 2; UniProt P02741 CRP; InterPro IPR001759; Reactome REACT_27052.1
- GlcNac: initial 0; CHEBI:506227; KEGG C00140
- GlcNac/HF: symbol GlcNac_HF; initial 0; CHEBI:506227
- GlcNac/HF/MASP: symbol GlcNac_HF_MASP; initial 0; CHEBI:506227; UniProt O00187 MASP2
- GlcNac/LF: symbol GlcNac_LF; initial 0; CHEBI:506227; UniProt Q15485 FCN2
- GlcNac/LF/C1/MASP: symbol GlcNac_LF_C1_MASP; initial 0; CHEBI:506227; UniProt O00187 MASP2; UniProt Q15485 FCN2; Reactome REACT_8815.1
- GlcNac/LF/CRP: symbol GlcNac_LF_CRP; initial 0; CHEBI:506227; UniProt Q15485 FCN2; UniProt P02741 CRP
- GlcNac/LF/CRP/C1: symbol GlcNac_LF_CRP_C1; initial 0; CHEBI:506227; UniProt P02741 CRP; UniProt Q15485 FCN2; Reactome REACT_8815.1
- GlcNac/LF/CRP/MASP: symbol GlcNac_LF_CRP_MASP; initial 0; CHEBI:506227; UniProt O00187 MASP2; UniProt Q15485 FCN2; UniProt P02741 CRP
- GlcNac/LF/MASP: symbol GlcNac_LF_MASP; initial 0; CHEBI:506227; UniProt Q15485 FCN2; UniProt O00187 MASP2
- HF: initial 0
- LF: initial 20; UniProt Q15485 FCN2
- MASP: initial 6.8; UniProt O00187 MASP2
- PC: initial 0.0327796; CHEBI:18132; KEGG C00588
- PC/CRP: symbol PC_CRP; initial 0; CHEBI:18132; UniProt P02741 CRP
- PC/CRP/C1: symbol PC_CRP_C1; initial 0; CHEBI:18132; UniProt P02741 CRP; Reactome REACT_8815.1
- PC/CRP/LF: symbol PC_CRP_LF; initial 0; CHEBI:18132; UniProt P02741 CRP; UniProt Q15485 FCN2
- PC/CRP/LF/C1: symbol PC_CRP_LF_C1; initial 0; CHEBI:18132; UniProt P02741 CRP; UniProt Q15485 FCN2; Reactome REACT_8815.1
- PC/CRP/LF/C1/MASP: symbol PC_CRP_LF_C1_MASP; initial 0; CHEBI:18132; UniProt O00187 MASP2; UniProt Q15485 FCN2; Reactome REACT_8815.1
- PC/CRP/LF/MASP: symbol PC_CRP_LF_MASP; initial 0; CHEBI:18132; UniProt Q15485 FCN2; UniProt P02741 CRP; UniProt O00187 MASP2
- X: initial 0.0005
- dC3b: initial 0; Reactome REACT_26114.1; GO:0009986
- dC4b/C2a: symbol dC4b_C2a; initial 0; GO:0009986
- dC4b/C2a/C4BP: symbol dC4b_C2a_C4BP; initial 0; UniProt P04003 C4BPA; GO:0009986; Reactome REACT_8331.2; Reactome REACT_26471.1
- iC4b/C2a: symbol iC4b_C2a; initial 0; Reactome REACT_26471.1; Reactome REACT_8331.2

Reactions
1. a_01 (non-covalent binding): PC + CRP <=> PC/CRP
   rate = compartment * (ka01_1 * PC * CRP - ka01_2 * PC_CRP)
2. a_02 (non-covalent binding): PC/CRP + C1 <=> PC/CRP/C1
   rate = compartment * (ka02_1 * PC_CRP * C1 - ka02_2 * PC_CRP_C1)
3. a_03 (cleavage): C4 => C4a + C4b
   enzymatic catalyst: PC/CRP/C1
   rate = compartment * function_1(ka03_1, PC_CRP_C1, C4, ka03_2)
4. a_04 (cleavage): C2 => C2a + C2b
   enzymatic catalyst: PC/CRP/C1
   rate = compartment * function_1(ka04_1, PC_CRP_C1, C2, ka04_2)
5. b_01 (non-covalent binding): GlcNac + LF <=> GlcNac/LF
   rate = compartment * (kb01_1 * GlcNac * LF - kb01_2 * GlcNac_LF)
6. b_02 (non-covalent binding): GlcNac/LF + MASP <=> GlcNac/LF/MASP
   rate = compartment * (kb02_1 * GlcNac_LF * MASP - kb02_2 * GlcNac_LF_MASP)
7. b_03 (cleavage): C4 => C4a + C4b
   enzymatic catalyst: GlcNac/LF/MASP
   rate = compartment * function_1(kb03_1, GlcNac_LF_MASP, C4, kb03_2)
8. b_04 (cleavage): C2 => C2a + C2b
   enzymatic catalyst: GlcNac/LF/MASP
   rate = compartment * function_1(kb04_1, GlcNac_LF_MASP, C2, kb04_2)
9. c_01 (non-covalent binding): C4b + C2a <=> C4b/C2a
   rate = compartment * (kc01_1 * C4b * C2a - kc01_2 * C4b_C2a)
10. c_02 (non-covalent binding): C4b/C2a + C3 => C4b/C2a + C3a + C3b
   rate = compartment * kc02 * C4b_C2a * C3
11. c_03 (transport): C3b <=> dC3b
   rate = compartment * (kc03_1 * C3b - kc03_2 * dC3b)
12. c_04 (transport): C4b/C2a <=> dC4b/C2a
   rate = compartment * (kc04_1 * C4b_C2a - kc04_2 * dC4b_C2a)
13. d_01 (non-covalent binding): PC/CRP + LF <=> PC/CRP/LF
   rate = compartment * (kd01_1 * PC_CRP * LF - kd01_2 * PC_CRP_LF)
14. d_02 (non-covalent binding): PC/CRP/LF + MASP <=> PC/CRP/LF/MASP
   rate = compartment * (kd02_1 * PC_CRP_LF * MASP - kd02_2 * PC_CRP_LF_MASP)
15. d_03 (cleavage): C4 => C4a + C4b
   enzymatic catalyst: PC/CRP/LF/MASP
   rate = compartment * function_1(kd03_1, PC_CRP_LF_MASP, C4, kd03_2)
16. d_04 (cleavage): C2 => C2a + C2b
   enzymatic catalyst: PC/CRP/LF/MASP
   rate = compartment * function_1(kd04_1, PC_CRP_LF_MASP, C2, kd04_2)
17. d_05 (non-covalent binding): PC/CRP/LF + C1 <=> PC/CRP/LF/C1
   rate = compartment * (kd05_1 * PC_CRP_LF * C1 - kd05_2 * PC_CRP_LF_C1)
18. d_06 (cleavage): C4 => C4a + C4b
   enzymatic catalyst: PC/CRP/LF/C1
   rate = compartment * function_1(kd06_1, PC_CRP_LF_C1, C4, kd06_2)
19. d_07 (cleavage): C2 => C2a + C2b
   enzymatic catalyst: PC/CRP/LF/C1
   rate = compartment * function_1(kd07_1, PC_CRP_LF_C1, C2, kd07_2)
20. d_08 (non-covalent binding): PC/CRP/LF/C1 + MASP <=> PC/CRP/LF/C1/MASP
   rate = compartment * (kd08_1 * PC_CRP_LF_C1 * MASP - kd08_2 * PC_CRP_LF_C1_MASP)
21. d_09 (non-covalent binding): PC/CRP/LF/MASP + C1 <=> PC/CRP/LF/C1/MASP
   rate = compartment * (kd09_1 * PC_CRP_LF_MASP * C1 - kd09_2 * PC_CRP_LF_C1_MASP)
22. d_10 (cleavage): C4 => C4a + C4b
   enzymatic catalyst: PC/CRP/LF/C1/MASP
   rate = compartment * function_1(kd10_1, PC_CRP_LF_C1_MASP, C4, kd10_2)
23. d_11 (cleavage): C2 => C2a + C2b
   enzymatic catalyst: PC/CRP/LF/C1/MASP
   rate = compartment * function_1(kd11_1, PC_CRP_LF_C1_MASP, C2, kd11_2)
24. e_01 (non-covalent binding): GlcNac/LF + CRP <=> GlcNac/LF/CRP
   rate = compartment * (ke01_1 * GlcNac_LF * CRP - ke01_2 * GlcNac_LF_CRP)
25. e_02 (non-covalent binding): GlcNac/LF/CRP + C1 <=> GlcNac/LF/CRP/C1
   rate = compartment * (ke02_1 * GlcNac_LF_CRP * C1 - ke02_2 * GlcNac_LF_CRP_C1)
26. e_03 (cleavage): C4 => C4a + C4b
   enzymatic catalyst: GlcNac/LF/CRP/C1
   rate = compartment * function_1(ke03_1, GlcNac_LF_CRP_C1, C4, ke03_2)
27. e_04 (cleavage): C2 => C2a + C2b
   enzymatic catalyst: GlcNac/LF/CRP/C1
   rate = compartment * function_1(ke04_1, GlcNac_LF_CRP_C1, C2, ke04_2)
28. e_05 (non-covalent binding): GlcNac/LF/CRP + MASP <=> GlcNac/LF/CRP/MASP
   rate = compartment * (ke05_1 * GlcNac_LF_CRP * MASP - ke05_2 * GlcNac_LF_CRP_MASP)
29. e_06 (cleavage): C4 => C4a + C4b
   enzymatic catalyst: GlcNac/LF/CRP/MASP
   rate = compartment * function_1(ke06_1, GlcNac_LF_CRP_MASP, C4, ke06_2)
30. e_07 (cleavage): C2 => C2a + C2b
   enzymatic catalyst: GlcNac/LF/CRP/MASP
   rate = compartment * function_1(ke07_1, GlcNac_LF_CRP_MASP, C2, ke07_2)
31. f_01 (non-covalent binding): C4BP + PC/CRP <=> C4BP/PC/CRP
   rate = compartment * (kf01_1 * C4BP * PC_CRP - kf01_2 * C4BP_PC_CRP)
32. f_02 (non-covalent binding): C4BP + GlcNac/LF/CRP <=> C4BP/GlcNac/LF/CRP
   rate = compartment * (kf02_1 * C4BP * GlcNac_LF_CRP - kf02_2 * C4BP_GlcNac_LF_CRP)
33. f_03 (biochemical reaction): C4b/C2a + C4BP => iC4b/C2a + C4BP
   rate = compartment * kf03 * C4b_C2a * C4BP
34. f_04 (non-covalent binding): C4BP + C4b <=> C4BP/C4b
   rate = compartment * (kf04_1 * C4BP * C4b - kf04_2 * C4BP_C4b)
35. f_05 (dissociation): C4b/C2a + C4BP => C4b + C2a + C4BP
   rate = compartment * kf05 * C4b_C2a * C4BP
36. f_06 (non-covalent binding): C4b/C2a + C4BP <=> C4b/C2a/C4BP
   rate = compartment * (kf06_1 * C4b_C2a * C4BP - kf06_2 * C4b_C2a_C4BP)
37. f_07 (non-covalent binding): dC4b/C2a + C4BP <=> dC4b/C2a/C4BP
   rate = compartment * (kf07_1 * dC4b_C2a * C4BP - kf07_2 * dC4b_C2a_C4BP)
38. g_01 (non-covalent binding): X + HF <=> GlcNac/HF
   rate = compartment * (kg01_1 * X * HF - kg01_2 * GlcNac_HF)
39. g_02 (non-covalent binding): GlcNac/HF + MASP <=> GlcNac/HF/MASP
   rate = compartment * (kg02_1 * GlcNac_HF * MASP - kg02_2 * GlcNac_HF_MASP)
40. g_03 (cleavage): C4 => C4a + C4b
   enzymatic catalyst: GlcNac/HF/MASP
   rate = compartment * function_1(kg03_1, GlcNac_HF_MASP, C4, kg03_2)
41. g_04 (cleavage): C2 => C2a + C2b
   enzymatic catalyst: GlcNac/HF/MASP
   rate = compartment * function_1(kg04_1, GlcNac_HF_MASP, C2, kg04_2)
42. t_01 (transport): C4BP => (nothing)
   rate = compartment * k1_4 * C4BP
   with k1_4 (k1) = 0.000342266
43. t_02 (transport): C3b => (nothing)
   rate = compartment * k1_4 * C3b
   with k1_4 (k1) = 0.492901
44. t_03 (transport): C4b/C2a => (nothing)
   rate = compartment * k1_4 * C4b_C2a
   with k1_4 (k1) = 0.0470911
45. t_04 (non-covalent binding): C4BP + PC/CRP/LF <=> C4BP/PC/CRP/LF
   rate = compartment * (k1_4 * C4BP * PC_CRP_LF - k2 * C4BP_PC_CRP_LF)
   with k1_4 (k1) = 0, k2 = 0

Rules and equations
- mC3 = dC3b

Functions
- function_1(k, E, S, Km) = k * E * S / (Km + S)

Parameters
ka01_1 = 0.0275999; ka01_2 = 0.0109; ka02_1 = 0.00074; ka02_2 = 0.0011; ka03_1 = 2; ka03_2 = 500; ka04_1 = 10.5; ka04_2 = 2500; kb01_1 = 0.0910111; kb01_2 = 0.0508206; kb02_1 = 0.0368011; kb02_2 = 0.1
kb03_1 = 66.3777; kb03_2 = 829.116; kb04_1 = 1.1; kb04_2 = 2000; kc01_1 = 0.645647; kc01_2 = 0.194551; kc02 = 0.000591153; kc03_1 = 0.414004; kc03_2 = 0.996476; kc04_1 = 0.977837; kc04_2 = 0.199162; kd01_1 = 7.07e-05
kd01_2 = 7.23e-05; kd02_1 = 0.0368011; kd02_2 = 0.1; kd03_1 = 66.3777; kd03_2 = 829.116; kd04_1 = 1.1; kd04_2 = 2000; kd05_1 = 0.00074; kd05_2 = 0.0011; kd06_1 = 2; kd06_2 = 500; kd07_1 = 10.5
kd07_2 = 2500; kd08_1 = 0.0368011; kd08_2 = 0.1; kd09_1 = 0.00074; kd09_2 = 0.0011; kd10_1 = 71.1706; kd10_2 = 3796.23; kd11_1 = 38.9626; kd11_2 = 5972.31; ke01_1 = 7.07e-05; ke01_2 = 0.0001; ke02_1 = 0.00074
ke02_2 = 0.0011; ke03_1 = 2; ke03_2 = 500; ke04_1 = 10.5; ke04_2 = 2500; ke05_1 = 0.0368011; ke05_2 = 0.1; ke06_1 = 66.3777; ke06_2 = 829.116; ke07_1 = 1.1; ke07_2 = 2000; kf01_1 = 0.969998
kf01_2 = 0.0690206; kf02_1 = 0.969998; kf02_2 = 0.0690206; kf03 = 0.0613537; kf04_1 = 0.613416; kf04_2 = 0.983691; kf05 = 0.980778; kf06_1 = 0.613416; kf06_2 = 0.983691; kf07_1 = 0.613416; kf07_2 = 0.983691; kg01_1 = 0.0910111
kg01_2 = 0.0508206; kg02_1 = 0.0368011; kg02_2 = 0.1; kg03_1 = 66.3777; kg03_2 = 829.116; kg04_1 = 1.1; kg04_2 = 2000; kt01 = 0.000342266; kt02 = 0.492901; kt03 = 0.0470911; kt04_1 = 0; kt04_2 = 0

This is liu2 (SBML model, repository ICB-DCM/solverstudy).

Organism: Homo sapiens